Ube4b (MGI:MGI:1927086)
Organism: Mus musculus
Type: Gene Ontology causal activity model

Annotated activities:
- Ube4b has ATP binding [PMID 23509263]
- Ube4b acts causally upstream of or within response to endoplasmic reticulum stress (occurs in brain; occurs in CNS neuron (sensu Vertebrata)) [PMID 16314518]
- Ube4b acts causally upstream of or within neuron projection development (occurs in CNS neuron (sensu Vertebrata)) [PMID 16314518]
- Ube4b acts causally upstream of or within protein autoubiquitination [PMID 23509263]
- Ube4b acts causally upstream of or within proteasome-mediated ubiquitin-dependent protein catabolic process [PMID 23509263]
- Ube4b acts causally upstream of or within ubiquitin-dependent protein catabolic process [PMID 12504083]
- Ube4b acts causally upstream of or within protein catabolic process [PMID 16314518]
- Ube4b acts causally upstream of or within ventricular trabecula myocardium morphogenesis [PMID 16314518]
- Ube4b acts causally upstream of or within protein monoubiquitination [PMID 23509263]
- Ube4b acts causally upstream of or within ubiquitin-dependent protein catabolic process (occurs in cerebellar cortex; occurs in Purkinje cell) [PMID 16314518]
- Ube4b acts causally upstream of or within protein ubiquitination [PMID 15466860]
- Ube4b acts causally upstream of or within protein polyubiquitination [PMID 16314518]
- Ube4b has protein binding; input Ube2w [PMID 23509263]
- Ube4b has protein binding [PMID 15466860]
- Ube4b has protein binding; input Ube2d3 [PMID 23509263]
- Ube4b has protein binding; input Vcp [PMID 12504083]
- Ube4b has ubiquitin protein ligase activity; input Ube4b [PMID 20017557]
- Ube4b has ubiquitin protein ligase activity [PMID 23509263]
- Ube4b has ubiquitin-ubiquitin ligase activity [PMID 20017557]
Other statements:
- Ube4b (located in nucleus) [PMID 11435423]